Hydroxymethylglutaryl-CoA synthase, mitochondrial (HMGCS2, UniProt P54868)

Organism: Homo sapiens
EC: 2.3.3.10
Copies in the complex: 2

Function:
This enzyme condenses acetyl-CoA with acetoacetyl-CoA to form HMG-CoA, which is the substrate for HMG-CoA reductase.

Reactions catalysed:
Acetyl-CoA + Acetoacetyl-CoA + Water => 3-Hydroxy-3-methylglutaryl-CoA + Coenzyme A
Acetoacetyl-CoA => 3-Hydroxy-3-methylglutaryl-CoA
Acetoacetyl-CoA + Acetyl-CoA + Water => 3-Hydroxy-3-methylglutaryl-CoA + Coenzyme A + Hydrogen Ion

Reactions it takes part in:
 => Hydroxymethylglutaryl-CoA synthase, mitochondrial + NADP-dependent malic enzyme + Cholesterol 7-alpha-monooxygenase + 7-alpha-hydroxycholest-4-en-3-one 12-alpha-hydroxylase + Sterol 26-hydroxylase, mitochondrial + Lipoprotein lipase + Long-chain-fatty-acid--CoA ligase 1 + Peroxisomal bifunctional enzyme + Cytochrome P450 4A11 + Non-specific lipid-transfer protein + Peroxisomal acyl-coenzyme A oxidase 2 + Carnitine O-palmitoyltransferase 2, mitochondrial + Long-chain specific acyl-CoA dehydrogenase, mitochondrial + Medium-chain specific acyl-CoA dehydrogenase, mitochondrial

Regulation:
[Retinoic acid receptor RXR] activates (+) Hydroxymethylglutaryl-CoA synthase, mitochondrial